Crppa (MGI:MGI:1923097)
GO-CAM causal activity model. Organism: Mus musculus.

Annotated activities:
- Crppa acts causally upstream of or within axon guidance (occurs in parasympathetic nerve) [mutant phenotype: PMID 23217742]
- Crppa acts causally upstream of or within glycoprotein biosynthetic process (occurs in brain venous system; input Dag1) [mutant phenotype: PMID 23217742]